MNXR160503: Formation of 1-Heptadecanoylglycerophosphoethanolamine (C17:0 Pe) by Phospholipase A2

Reaction: phosphatidylethanolamine (MNXM115) + H2O (WATER) = R total 2 position (MNXM739609) + 1-Heptadecanoylglycerophosphoethanolamine (C17:0 Pe) (MNXM744824)
Not balanced or not checked.

The same reaction in each source database:
- BiGG PEDH17_HSPLA2 (Formation of 1-Heptadecanoylglycerophosphoethanolamine (C17:0 Pe) by Phospholipase A2): H+ + R total 2 position + 1-Heptadecanoylglycerophosphoethanolamine (C17:0 Pe) = H2O H2O + Phosphatidylethanolamine (homo sapiens)
